Tryptophan metabolism in Escherichia coli O157:H7 str. EDL933
Subsystem of iZ_1308, a genome-scale metabolic model of Escherichia coli O157:H7 str. EDL933. It holds 1 reaction and 1 gene.

1. Tryptophan transaminase (TRPTA), EC 2.6.1.27
   2-Oxoglutarate + L-Tryptophan <=> L-Glutamate + Indolepyruvate C11H8NO3  (cytosol)
   Genes: tyrB
   Rhea 14095, 14094; KEGG R00684; MetaNetX MNXR104947